Reaction: (S)-reticuline (MNXM1059) + a reduced flavin (MNXM728238) + O2 (MNXM735438) = (S)-corytuberine (MNXM5395) + an oxidized flavin (MNXM729100) + 2 H2O (WATER)
Not balanced or not checked.
Compounds:
- (S)-reticuline (MNXM1059; chebi:57873), C19H24NO4, charge 1, SMILES COC1=CC2=C(C=C1O)[C@H](CC1=CC(O)=C(OC)C=C1)[NH+](C)CC2
- a reduced flavin (MNXM728238; chebi:62787), C12H11N4O2*, charge 0, SMILES [*]N1C2=CC(C)=C(C)C=C2NC2=C1NC(=O)NC2=O
- O2 (MNXM735438; chebi:15379), O2, charge 0, SMILES O=O
- (S)-corytuberine (MNXM5395; chebi:81200), C19H21NO4, charge 0, SMILES COC1=CC2=C3C(=C1O)C1=C(C=CC(OC)=C1O)C[C@@H]3N(C)CC2
- an oxidized flavin (MNXM729100; chebi:60531), C12H8N4O2*, charge -1, SMILES [*]N1C2=CC(C)=C(C)C=C2N=C2C(=O)[N-]C(=O)N=C21
- H2O (WATER; mnx:WATER), H2O, charge 0, SMILES [H]O[H]

The same reaction in each source database:
- MetaCyc: (S)-reticuline + a reduced [NADPH-hemoprotein reductase] + dioxygen => (S)-corytuberine + an oxidized [NADPH-hemoprotein reductase] + 2 H2O

Names: (S)-corytuberine synthase
EC numbers: 1.14.19.51 ((S)-corytuberine synthase)
Source identifiers: MetaCyc RXN-9314
MetaNetX MNXR150425
